Organism: Mus musculus

Receptors in cell-cell communication lists:
Fzd5 (Frizzled-5): listed by CellTalkDB, ConnectomeDB2025, LIANA mouse consensus; PMID 28840375
Bmpr1a (Bone morphogenetic protein receptor type-1A): listed by NicheNet v1; predicted
Cdh1 (Cadherin-1): listed by NicheNet v1; predicted
Dcc (Netrin receptor DCC): listed by NicheNet v1; predicted
Fzd2 (Frizzled-2): listed by Yuzwa 2016
Q8BQD1: listed by OmniPath ligrecextra; inhibition
Wnt1 (Proto-oncogene Wnt-1): listed by OmniPath ligrecextra; inhibition; PMID 10654605
Wnt10a (Protein Wnt-10a): listed by OmniPath ligrecextra; inhibition
Wnt10b (Protein Wnt-10b): listed by OmniPath ligrecextra; inhibition
Wnt16 (Protein Wnt-16): listed by OmniPath ligrecextra; inhibition
Wnt2 (Protein Wnt-2): listed by OmniPath ligrecextra; inhibition
Wnt2b (Protein Wnt-2b): listed by OmniPath ligrecextra; inhibition
Wnt3 (Proto-oncogene Wnt-3): listed by OmniPath ligrecextra; inhibition
Wnt3a (Protein Wnt-3a): listed by OmniPath ligrecextra; inhibition; PMID 17462603
Wnt4 (Protein Wnt-4): listed by OmniPath ligrecextra; inhibition; PMID 9853965
Wnt6 (Protein Wnt-6): listed by OmniPath ligrecextra; inhibition
Wnt7a (Protein Wnt-7a): listed by OmniPath ligrecextra; inhibition
Wnt7b (Protein Wnt-7b): listed by OmniPath ligrecextra; inhibition
Wnt8a (Protein Wnt-8a): listed by OmniPath ligrecextra; inhibition
Wnt9a (Protein Wnt-9a): listed by OmniPath ligrecextra; inhibition
Wnt9b (Protein Wnt-9b): listed by OmniPath ligrecextra; inhibition

Ligand: Sfrp2
Protein name: Secreted frizzled-related protein 2